Kinetic measurements of one enzymatic reaction
Zea mays: cytokinin dehydrogenase (EC 1.5.99.12), CKX1 (Q9T0N8). Source: Catalytic reaction of cytokinin dehydrogenase: preference fro quinones as electron acceptors (PMID 14965342).
  forward direction; rate law Ternary Complex Mechanism; recombinant; pH 6.5, 37 °C; concentration(N6-(delta2-Isopentenyl)-adenine) 0.00015 M, concentration(2,3-Dimethoxy-5-methyl-6-(3-methyl-2-butenyl)-1,4-benzoquinone) 0.0005 M, concentration(unknown compound) 4.5e-09 to 7.3e-07 M, kcat 123.1 s^-1

Reaction: H2O + N6-(delta2-Isopentenyl)-adenine + 2,3-Dimethoxy-5-methyl-6-(3-methyl-2-butenyl)-1,4-benzoquinone <-> Adenine + Reduced acceptor + 3-Methylbut-2-enal (SABIO-RK)
MetaNetX Reaction: MNXR132855